Tyrosine metabolism in Candidatus Midichloria mitochondrii
Subsystem of Lesiczka2024 - Genome-scale Metabolic Model Midichloria mitochondrii (BioModels MODEL2404170001), a genome-scale metabolic model of Candidatus Midichloria mitochondrii. It holds 2 reactions and 2 genes.
The model assigns no subsystems; reactions are grouped by the KEGG pathway of their KEGG reaction, so a group may be only a fragment of its pathway.

1. Tyrosine transaminase (TYRTA), EC 2.6.1.1, 2.6.1.5, 2.6.1.57, 2.6.1.9
   2-Oxoglutarate + L-Tyrosine ⇌ 3-(4-Hydroxyphenyl)pyruvate + L-Glutamate  (cytosol)
   Genes: Ir9_Mm_00324 or Ir9_Mm_00897
   Rhea 15093, 15094; KEGG R00734; MetaNetX MNXR105000

2. Tyrosine transaminase  irreversible (TYRTAi), EC 2.6.1.1, 2.6.1.5, 2.6.1.57, 2.6.1.9
   3-(4-Hydroxyphenyl)pyruvate + L-Glutamate → 2-Oxoglutarate + L-Tyrosine  (cytosol)
   Genes: Ir9_Mm_00324
   Rhea 15093, 15094; KEGG R00734; MetaNetX MNXR105000